maleamate amidohydrolase
KEGG ortholog K13995
Symbol: nicF
EC: 3.5.1.107

## Reactions catalysed
  Maleic acid + Ammonia <=> Maleamate + H2O (R03540)

## Pathways
  Nicotinate and nicotinamide metabolism (map00760)
  Metabolic pathways (map01100)
  Microbial metabolism in diverse environments (map01120)

## Modules
  Nicotinate degradation, nicotinate => fumarate (M00622)

## Functional classification
  Enzymes > 3. Hydrolases > 3.5  Acting on carbon-nitrogen bonds, other than peptide bonds > 3.5.1  In linear amides > 3.5.1.107  maleamate amidohydrolase

## Cross-references
  COG: COG1335

## References
  Jimenez JI et al. Deciphering the genetic determinants for aerobic nicotinic acid degradation: the nic cluster from Pseudomonas putida KT2440. Proc Natl Acad Sci U S A 105:11329-34 (2008) doi:10.1073/pnas.0802273105
